Reaction: H2O + 2-Hydroxy-cis-hex-2,4-dienoate <-> 4-Hydroxy-2-oxohexanoate (SABIO-RK)
Pathways: Degradation of aromatic compounds; Metabolic pathways; Microbial metabolism in diverse environments; Toluene degradation; Xylene degradation
KEGG Reaction: R05864